3-(methylamino)-2-(naphthalen-2-yl)-1-phenylpropan-1-ol
Macaca fascicularis, Comparative Toxicogenomics Database, MeSH C532889

3-(methylamino)-2-(naphthalen-2-yl)-1-phenylpropan-1-ol results in increased secretion of protein:
- CALB1, CLU (PMID 21258088)
